OXGR1
Type: protein
Organism: Homo sapiens
Identifier: Q96P68
Protein name: 2-oxoglutarate receptor 1

Curated causal relations that act on it:
1. 2-oxoglutaric acid (small molecule) up-regulates the activity of OXGR1 by chemical activation.
  Evidence (PMID 31160049; Homo sapiens, HEK-293A cell; Ligand-GPCR dataset): Here we systematically quantified ligand-induced interactions between 148 GPCRs and all 11 unique G alpha subunit C-termini. For each receptor, we probed chimeric G alpha subunit activation via a transforming growth factor-alpha (TGF alpha) shedding response in HEK293 cells lacking endogenous Gq/11- and G12/13- signaling.   We defined positive coupling if any member of the subfamily scored LogRAi ≥ -1 and negative coupling if all of the members scored LogRAi < -1 (Figure 3A-B). ROC analysis gives AUC = 0.78 (Figure S4A) when considering high-confidence known coupling data and suggested a threshold of LogRAi ≥ -1.0 for defining true couplings.   The score associated to this interaction has a LogRAi ≥ -1.0.